One subsystem of iECW_1372, a genome-scale metabolic model of Escherichia coli W: 1 reaction.

reaction | equation | compartment | EC | gene rule | PMID
Urocanase | H2O + Urocanate -> 4-Imidazolone-5-propanoate | cytosol | 4.2.1.49 | - | - Closed in the default model.

Subsystem: Histidine metabolism